BioModels MODEL0911202318: Guyton1972_MuscleBloodFlowControl

Publication: PMID 4334846

This a model from the article:
Circulation: overall regulation.
Guyton AC, Coleman TG, Granger HJ. Annu Rev Physiol 1972;34:13-46 4334846 ,
Abstract:
No abstract available
This model was taken from the CellML repository and automatically converted to SBML.
The original model was: Guyton AC, Coleman TG, Granger HJ. (2008) - version02
The original CellML model was created by:
Terkildsen, Jonna,
The University of Auckland
Auckland Bioengineering Institute


Rules and equations
- d(AMM1T)/dt = (POE - AMM1T) / (A4K * tu)
- d(AMM2)/dt = (POF - AMM2) / (A4K2 * tu)
- PDO = PMO - 38
- POE = PDO * POM + 1
- AMM1 = {AMM4 if AMM1T < AMM4; otherwise AMM1T}
- POF = POM2 * PDO + 1
- AMM = AMM1 * AMM2

Parameters
PMO = 38.0666; AMM1T = 1.00269; AMM2 = 1.09071; POM = 0.04; A4K = 0.1; AMM4 = 0.005; POM2 = 2; A4K2 = 40000; tu (time_unit) = 1 time